Organism: Homo sapiens

Regulation collected from pathway and interaction resources:
WNT9A (Protein Wnt-9a) acts on [this complex] [ICELLNET; PMID 31110287]

Intercellular roles and location: cell surface, extracellular, intracellular, plasma membrane transmembrane, receptor, transmembrane

Target: EGFR+FZD9+LRP5
Identifier: complex of O00144_O75197_P00533